# KEGG_CIRCADIAN_RHYTHM_-_PLANT

Organism: Arabidopsis thaliana
Source: PlantGSEA

Circadian rhythm - plant

Genes (28):
- AT2G23070 (Protein kinase superfamily protein)
- CCA1 (circadian clock associated 1)
- CKA2 (casein kinase II, alpha chain 2)
- CKA3 (Protein kinase superfamily protein)
- CKB2 (casein kinase II beta chain 2)
- CKB3 (casein kinase II beta chain 3)
- CKB4 (casein kinase II beta subunit 4)
- CO (B-box type zinc finger protein with CCT domain-containing protein)
- CRY1 (cryptochrome 1)
- CRY2 (cryptochrome 2)
- ELF3 (hydroxyproline-rich glycoprotein family protein)
- FKF1 (flavin-binding, kelch repeat, f box 1)
- GI (gigantea protein (GI))
- LHY (Homeodomain-like superfamily protein)
- LKP2 (LOV KELCH protein 2)
- PHYA (phytochrome A)
- PHYB (phytochrome B)
- PHYD (phytochrome D)
- PHYE (phytochrome E)
- PIF3 (phytochrome interacting factor 3)
- PRR3 (pseudo-response regulator 3)
- PRR5 (two-component response regulator-like protein)
- PRR7 (pseudo-response regulator 7)
- PRR9 (pseudo-response regulator 9)
- TOC1 (CCT motif -containing response regulator protein)
- TT4 (Chalcone and stilbene synthase family protein)
- WNK1 (with no lysine (K) kinase 1)
- ZTL (Galactose oxidase/kelch repeat superfamily protein)

Collection: other
